Automatic matches of the figure's words to Homo sapiens gene names (unchecked): EGFR, EGR1, CTNNB1, MMP9, MMP2, RHOA, EGF, RANBP6, STAT3
Automatic matches of the figure's words to Mus musculus gene names (unchecked): Egfr, H20, Ctnnb1, Mmp9, Mmp2, Rhoa, Egf, Ranbp6, Stat3

Caption: Interactions between EGFR and E-cadherin. (A) – Summary of the known effects of EGFR activation on E-cadherin. EGFR signalling downregulates E-cadherin (E-CAD) gene expression via the transcriptional repressors SNAIL and SLUG. By promoting phosphorylation, it also destabilizes membrane E-cadherin by reducing its affinity with β-catenin and the subsequent connection to the actin cytoskeleton as well as alters interactions between p120-catenin with RhoA. Additionally, EGFR signalling increases E-cadherin endocytosis by blocking Caveolin-1 activity, a negative regulator of the EGFR pathway itself, and promotes processing of E-cadherin into soluble E-cadherin (sE-cad) through activation of the Matrix Metalloproteinases (MMPs) 2 and 9. Grey dashed lines indicate protein binding. (B) – Summary of the known effects of E-cadherin on EGFR. E-cadherin stabilizes EGFR at the membrane, blocks its activation by EGF and reduces its internalization. Through STAT3 and RanBP6, E-cadherin represses EGFR gene expression. Additionally, sE-Cad is an agonistic ligand of EGFR, and therefore E-cadherin cleavage, which is promoted by EGFR activity, positively regulates EGFR signalling. (C) – Model of the feedback mechanism between EGFR activity and E-cadherin; the negative feedback loop between the two leads to stable EGFR activation and loss of E-cadherin in cancer cells. Gray arrows indicate unknown mechanisms by which both transmembrane proteins coexist and fine-tune each other in normal tissue during development and homeostasis.
Paper: The Cross-Talk Between EGFR and E-Cadherin. Miguel Ramírez Moreno, et al. Front Cell Dev Biol. 2021;9:828673. PMC8811214, F2
Pathway figure: Cross-Talk Between EGFR and E-Cadherin
